Published model iRS1597: Tryptophan metabolism
Organism: Arabidopsis thaliana
21 reactions and 37 genes.
The model file names no subsystems; reactions are grouped by the subsystem or pathway that their identifiers have in BiGG, VMH, KEGG or MetaCyc, so a group may be only a fragment of its pathway.

- NAD+ + CoA + 2-Oxoadipate => NADH + CO2 + Glutaryl-CoA in the cytoplasm. 2-oxoadipate dehydrogenase complex, encoded by LPD1 [AT3G16950] or AT4G16155 or AT4G26910 or AT5G55070.
- NH3 + H2O2 + Indole-3-acetaldehyde => H2O + Oxygen + Tryptamine in the cytoplasm. Tryptamine:oxygen oxidoreductase(deaminating), encoded by (AT1G12000 and AT1G76550) or AT1G20950 or MEE51 [AT4G04040].
- NADPH + Oxygen + Tryptamine <=> H2O + NADP+ + N-Hydroxyl-tryptamine in the cytoplasm. tryptamine,NADPH:oxygen oxidoreductase (N-hydroxylating), encoded by YUC3 [AT1G04610].
- N-Hydroxyl-tryptamine <=> Indole-3-acetaldehyde oxime in the cytoplasm. N-hydroxyl-tryptamine oxidoreductase, encoded by SPS2 [AT1G17050].
- Indole-3-acetaldehyde oxime <=> H2O + 3-Indoleacetonitrile in the cytoplasm. 3-Indoleacetaldoxime hydro-lyase, encoded by CYP71A13 [AT2G30770].
- NADPH + Oxygen + L-Tryptophan <=> H2O + NADP+ + CO2 + H+ + Indole-3-acetaldehyde oxime in the cytoplasm. L-tryptophan,NADPH:oxygen oxidoreductase (N-hydroxylating,, encoded by YUC3 [AT1G04610].
- 5-Hydroxy-L-tryptophan <=> CO2 + Serotonin in the cytoplasm. 5-Hydroxy-L-tryptophan decarboxy-lyase, encoded by AAS [AT2G20340].
- 5-Methyltetrahydrofolate + Serotonin => Tetrahydrofolate + 5-Methoxytryptamine in the cytoplasm. serotonin O-methyltransferase, encoded by AT1G50000 or PRMT1A [AT2G19670] or DIM1A [AT2G47420] or AT3G13180 or PRMT6 [AT3G20020] or AT3G27180 or PRMT7 [AT4G16570] or PRMT11 [AT4G29510] or AT5G57300.
- 2 H+ + Xanthurenic acid => 8-Methoxykynurenate in the cytoplasm. R03955_c, encoded by AT1G50000 or PRMT1A [AT2G19670] or DIM1A [AT2G47420] or AT3G13180 or PRMT6 [AT3G20020] or AT3G27180 or PRMT7 [AT4G16570] or PRMT11 [AT4G29510].
- H2O + Glucobrassicin => D-Glucose + Sulfate + H+ + Sulfur + 3-Indoleacetonitrile in the cytoplasm. Thioglucoside glucohydrolase, encoded by (BGLU28 [AT2G44460] and BGLU29 [AT2G44470]) or PEN2 [AT2G44490].
- 3-Hydroxy-L-kynurenine => CO2 + 3-Hydroxykynurenamine in the cytoplasm. R04172_c, encoded by AT4G09520.
- H2O + NAD+ + 5-Hydroxyindoleacetaldehyde => NADH + 2 H+ + 5-Hydroxyindoleacetate in the cytoplasm. 5-Hydroxyindoleacetaldehyde:NAD+ oxidoreductase, encoded by ALDH7B4 [AT1G54100].
- 7 H+ + 6 5-Hydroxyindoleacetate <=> 5 5-Hydroxyindoleacetylglycine in the cytoplasm. R04906_c, no gene assigned.
- NADPH + H+ + 5-(3'-Carboxy-3'-oxopropenyl)-4,6-dihydroxypicolinate => NADP+ + 5-(3'-Carboxy-3'-oxopropyl)-4,6-dihydroxypicolinate in the cytoplasm. R04910_c, encoded by AT1G74470 or AT1G75280 or CER10 [AT3G55360] or PRR2 [AT4G13660].
- UDP + Indolylmethyl-desulfoglucosinolate <=> UDP-glucose + Indolylmethylthiohydroximate in the cytoplasm. UDP-glucose:N-hydroxy-2-phenylethanethioamide, encoded by UGT74B1 [AT1G24100].
- H+ + Indole <=> Indole-3-acetate in the cytoplasm. R08609, encoded by SPS2 [AT1G17050].
- NH3 + Indole-3-acetate => 2 H2O + 3-Indoleacetonitrile in the cytoplasm. 3-Indoleacetonitrile aminohydrolase, encoded by NIT2 [AT3G44300] or NIT3 [AT3G44320] or NIT4 [AT5G22300].
- 2 Oxygen + 2 3-Hydroxyanthranilate => 2 H2O2 + Cinnavalininate in the cytoplasm. Hydorogen-peroxide:hydrogen-peroxide oxidoreductase, encoded by CAT3 [AT1G20620] or CAT1 [AT1G20630] or CAT2 [AT4G35090].
- 3-Hydroxyanthranilate + Activated methyl group => 3-Methoxyanthranilate in the cytoplasm. 3-Hydroxyanthranilate O-methyltransferase, encoded by AT1G50000 or PRMT1A [AT2G19670] or DIM1A [AT2G47420] or AT3G13180 or PRMT6 [AT3G20020] or AT3G27180 or PRMT7 [AT4G16570] or PRMT11 [AT4G29510] or AT5G57300.
- 2 H+ + Anthranilate => 2-Formaminobenzoylacetate in the cytoplasm. R00991_c, no gene assigned.
- 2-Formaminobenzoylacetate => Oxygen + Indole-3-acetate in the cytoplasm. R03097_c, no gene assigned.